glucose-induced degradation protein 8
KEGG ortholog K23338
Symbol: GID8

## Functional classification
KEGG Orthology (KO) > Brite Hierarchies > Protein families: genetic information processing > Ubiquitin system
Ubiquitin system > Ubiquitin ligases (E3) > Multi subunit type E3 > CTLH complex

## Genes in model organisms
Homo sapiens (human): GID8
Mus musculus (house mouse): Gid8
Drosophila melanogaster (fruit fly): Hou
Caenorhabditis elegans (nematode): gid-8
Saccharomyces cerevisiae (budding yeast): GID8
Arabidopsis thaliana (thale cress): AT1G06060, AT1G11110, AT1G61150
Rattus norvegicus (rat): Gid8
Danio rerio (zebrafish): gid8a, gid8b
Schizosaccharomyces pombe (fission yeast): gid8
Oryza sativa japonica (Japanese rice): 4327889, 4332176

## References
Lu Y et al. Twa1/Gid8 is a beta-catenin nuclear retention factor in Wnt signaling and colorectal tumorigenesis. Cell Res 27:1422-1440 (2017) doi:10.1038/cr.2017.107
